A biochemical reaction

[Equation]
dTTP + H2O <=> dTDP + Orthophosphate

[Compounds]
  H2O (C00001, H2O)
  Orthophosphate (C00009, H3PO4)
  dTDP (C00363, C10H16N2O11P2)
  dTTP (C00459, C10H17N2O14P3)

[Substrate-product pairs]
  dTDP / dTTP (RC00002)

[Pathways]
  Pyrimidine metabolism (map00240)
  Metabolic pathways (map01100)
  Nucleotide metabolism (map01232)

The reaction described above: dTTP nucleotidohydrolase
KEGG reaction R02095

[Enzymes]
  thymidine-triphosphatase (EC 3.6.1.39)
  apyrase (EC 3.6.1.5)

[Orthologs]
  apyrase (ENTPD1_3_8, CD39, K01510): human ENTPD8, ENTPD1, ENTPD3; Arabidopsis AT1G14230, AT1G14240, AT1G14250, AT2G02970
  apyrase (APY, K14641): Arabidopsis APY1, APY2
  Golgi apyrase (YND1, K14642): budding yeast YND1

[Cross-references]
  RHEA: 19016
